chlorophyll a biosynthesis II

Organisms with evidence: Chlamydomonas reinhardtii, Arabidopsis thaliana
Source: PlantCyc 17.0

Identifier: PWY-5064
Pathway class: Chlorophyll a Biosynthesis
Linked pathways: chlorophyll a -> chlorophyll cycle; chlorophyllide a -> 3,8-divinyl-chlorophyllide a biosynthesis I (aerobic, light-dependent)
References: PMID 9492312

Summary:
General Information: Chlorophyll a (Chla) and chlorophyll b (Chlb) are the light harvesting pigments that function to capture photons and transfer them to the reaction centers. Chla and Chlb share the same structure except for the side chain at C-7 which is a methyl group in Chla and a formyl group in Chlb. This pathway describes the biosynthesis of Chla biosynthesis via the esterification of chlorophyllide a with geranylgeranyl diphosphate diphosphate. This esterification step is followed by several steps of reduction leading to the formation of chlorophyll a [PMID 9492312].

Reaction steps:
1. chlorophyllide a2 + NADPH + H+ => chlorophyllide a + NADP+ (EC 1.3.1.75; RXN-5286)
   no enzyme is linked to this step in the database
2. H+ + chlorophyllide a + geranylgeranyl pyrophosphate => geranylgeranyl chlorophyll a + pyrophosphate (EC 2.5.1.62; RXN-7663)
   enzyme: chlorophyllide-a:geranyl-geranyl diphosphate geranyl-geranyl transferase [Chlamydomonas reinhardtii], encoded by Cre06.g294750. Note: This enzyme is predicted to have a chloroplast transit peptide comprising amino acids 1-43.
   enzyme: chlorophyll synthetase [Arabidopsis thaliana], encoded by G4 (AT3G51820); evidence: PMID 8552034. Note: The Arabidopsis gene G4 was isolated from etiolated seedlings, and shown to encode for an enzyme with chlorophyll synthetase activity when heterologously expressed in E. coli. The enzyme catalyzes the esterification of both chlorophyllides a and b with identical efficiency. However their esterification was shown to occur faster in the presence of geranylgeranyl pyrophosphate (GGPP) than phytyl pyrophosphate (PhyPP). The following values were assessed for the initial esterification: 8.5 pmol.min^-1.mg^-1 protein for ChlaGG and ChlbGG, and only 3.0 and 4.0 pmol.min^-1.mg^-1 protein for ChlaPhy and ChlbPhy, respectively. The esterification continued with both GGPP and PhyPP until about 90% of the substrates were esterified (20-40 min for GGPP and 40-60 min for PhyPP). The reactions stopped after about 60 min, at which time no significant difference in the yield of products esterified with PP and Phy was detectable.
3. geranylgeranyl chlorophyll a + NADPH + H+ => dihydrogeranylgeranyl chlorophyll a + NADP+ (EC 1.3.1; RXN-7664)
   enzyme: geranylgeranyl reductase [Arabidopsis thaliana], encoded by AT1G74470; evidence: PMID 9492312. Note: A cDNA containing the Arabidopsis thaliana At1g74470 gene was expressed in E. coli and shown to encode for a multifunctional enzyme with geranylgeranyl reductase activity. This enzyme catalyzes the reduction of prenylated geranylgeranyl-chlorophyll a to phytyl-chlorophyll a (chlorophyll a) involved specifically in chlorophyll a biosynthesis II, as well as free geranylgeranyl pyrophosphate to phytyl pyrophosphate, a compound which is evenly distributed to the different subplastidial pathways of prenyllipids (3,8-divinyl-chlorophyllide a biosynthesis I (aerobic, light-dependent),phylloquinol biosynthesis,vitamin E biosynthesis (tocopherols)). The enzyme requires reducing agents for activity. It has been postulated that, due to its weak hydrophobicity, this enzyme might easily partition between the thylakoid and the plastid envelope membranes and can thus be recruited for either the chlorophyll or the prenylquinone pathways.
   enzyme: geranylgeranyl-chlorophyll a reductase [Chlamydomonas reinhardtii], encoded by GGR (CHLREDRAFT_136810); evidence: PMID 15568974, 16667118. Note: GGR is responsible for a direct interaction between the chlorophyll a and carotenoid biosynthetic pathways as the reduction of GGPP by L-geranylgeranyl reductase yields phytyl disphosphate, which is recruited for the synthesis of chlorophyll. Although the specific sequence associated with this enzyme has not been proved to have geranylgeranyl reductase activity, there is clear evidence that when Chlamydomonas are first brought into the light, all-trans-geranyldiphosphate is attached to the chlorophyllide and subsequently reduced.
4. dihydrogeranylgeranyl chlorophyll a + NADPH + H+ => tetrahydrogeranylgeranyl chlorophyll a + NADP+ (EC 1.3.1; RXN-7665)
   enzyme: geranylgeranyl reductase [Arabidopsis thaliana], encoded by AT1G74470; evidence: PMID 9492312. Note: A cDNA containing the Arabidopsis thaliana At1g74470 gene was expressed in E. coli and shown to encode for a multifunctional enzyme with geranylgeranyl reductase activity. This enzyme catalyzes the reduction of prenylated geranylgeranyl-chlorophyll a to phytyl-chlorophyll a (chlorophyll a) involved specifically in chlorophyll a biosynthesis II, as well as free geranylgeranyl pyrophosphate to phytyl pyrophosphate, a compound which is evenly distributed to the different subplastidial pathways of prenyllipids (3,8-divinyl-chlorophyllide a biosynthesis I (aerobic, light-dependent),phylloquinol biosynthesis,vitamin E biosynthesis (tocopherols)). The enzyme requires reducing agents for activity. It has been postulated that, due to its weak hydrophobicity, this enzyme might easily partition between the thylakoid and the plastid envelope membranes and can thus be recruited for either the chlorophyll or the prenylquinone pathways.
   enzyme: dihydrogeranylgeranyl-chlorophyll a reductase [Chlamydomonas reinhardtii], encoded by GGR (CHLREDRAFT_136810); evidence: PMID 15568974, 16667118. Note: GGR is responsible for a direct interaction between the chlorophyll a and carotenoid biosynthetic pathways as the reduction of GGPP by L-geranylgeranyl reductase yields phytyl disphosphate, which is recruited for the synthesis of chlorophyll. Although the specific sequence associated with this enzyme has not been proved to have geranylgeranyl reductase activity, there is clear evidence that when Chlamydomonas are first brought into the light, all-trans-geranyldiphosphate is attached to the chlorophyllide and subsequently reduced.
5. tetrahydrogeranylgeranyl chlorophyll a + NADPH + H+ => chlorophyll a + NADP+ (EC 1.3.1; RXN-7666)
   enzyme: geranylgeranyl reductase [Arabidopsis thaliana], encoded by AT1G74470; evidence: PMID 9492312. Note: A cDNA containing the Arabidopsis thaliana At1g74470 gene was expressed in E. coli and shown to encode for a multifunctional enzyme with geranylgeranyl reductase activity. This enzyme catalyzes the reduction of prenylated geranylgeranyl-chlorophyll a to phytyl-chlorophyll a (chlorophyll a) involved specifically in chlorophyll a biosynthesis II, as well as free geranylgeranyl pyrophosphate to phytyl pyrophosphate, a compound which is evenly distributed to the different subplastidial pathways of prenyllipids (3,8-divinyl-chlorophyllide a biosynthesis I (aerobic, light-dependent),phylloquinol biosynthesis,vitamin E biosynthesis (tocopherols)). The enzyme requires reducing agents for activity. It has been postulated that, due to its weak hydrophobicity, this enzyme might easily partition between the thylakoid and the plastid envelope membranes and can thus be recruited for either the chlorophyll or the prenylquinone pathways.
   enzyme: tetrahydrogeranylgeranyl-chlorophyll a reductase [Chlamydomonas reinhardtii], encoded by GGR (CHLREDRAFT_136810); evidence: PMID 15568974, 16667118. Note: GGR is responsible for a direct interaction between the chlorophyll a and carotenoid biosynthetic pathways as the reduction of GGPP by L-geranylgeranyl reductase yields phytyl disphosphate, which is recruited for the synthesis of chlorophyll. Although the specific sequence associated with this enzyme has not been proved to have geranylgeranyl reductase activity, there is clear evidence that when Chlamydomonas are first brought into the light, all-trans-geranyldiphosphate is attached to the chlorophyllide and subsequently reduced.

Genes (4): Cre06.g294750, G4, AT1G74470, GGR
